Uncharacterized protein YphB (yphB, b2544, UniProt P76584)

Organism: Escherichia coli K-12 MG1655
General function: cellular response to DNA damage stimulus

Gene Ontology:
Function: carbohydrate binding; carbohydrate metabolic process; cellular response to DNA damage stimulus; isomerase activity